A compound

[Properties]
* Formula: C17H15O6
* Exact mass: 315.0869
* Mol weight: 315.30

[Classification]
* Lipids > PK  Polyketides > PK12 Flavonoids > PK1201 Anthocyanidins
* Phytochemical compounds > Flavonoids > Flavonoids > Anthocyanidins and anthocyanins

The compound described above: Rosinidin
KEGG compound C08729

[Cross-references]
* CAS: 4092-64-2
* PubChem: 10922
* LIPIDMAPS: LMPK12010417
* KNApSAcK: C00006615
* NIKKAJI: J2.682.786H
